Ortholog: DNA mismatch repair protein MLH1
KEGG ortholog K08734
Symbol: MLH1

Pathways:
  Platinum drug resistance (map01524)
  Mismatch repair (map03430)
  Homologous recombination (map03440)
  Fanconi anemia pathway (map03460)
  Pathways in cancer (map05200)
  Colorectal cancer (map05210)
  Endometrial cancer (map05213)
  Gastric cancer (map05226)

Diseases:
  Gastric cancer (H00018)
  Colorectal cancer (H00020)
  Endometrial cancer (H00026)
  Ovarian cancer (H00027)
  Mismatch repair deficiency (H00876)
  Hereditary nonpolyposis colorectal cancer (H02565)
  Muir-Torre syndrome (H02566)

Functional classification:
  KEGG Orthology (KO) > Brite Hierarchies > Protein families: genetic information processing > DNA repair and recombination proteins
  DNA repair and recombination proteins > Eukaryotic type > SSBR (single strand breaks repair) > MMR (mismatch excision repair) > MutL homologs

Genes in model organisms:
  Homo sapiens (human): MLH1
  Mus musculus (house mouse): Mlh1
  Drosophila melanogaster (fruit fly): Mlh1
  Caenorhabditis elegans (nematode): mlh-1
  Saccharomyces cerevisiae (budding yeast): MLH1
  Arabidopsis thaliana (thale cress): MLH1
  Rattus norvegicus (rat): Mlh1
  Danio rerio (zebrafish): mlh1
  Schizosaccharomyces pombe (fission yeast): mlh1
  Oryza sativa japonica (Japanese rice): 4325393

References:
  Bronner CE et al. Mutation in the DNA mismatch repair gene homologue hMLH1 is associated with hereditary non-polyposis colon cancer. Nature 368:258-61 (1994) PMID:8145827
  Wang TF et al. Functional specificity of MutL homologs in yeast: evidence for three Mlh1-based heterocomplexes with distinct roles during meiosis in recombination and mismatch correction. Proc Natl Acad Sci U S A 96:13914-9 (1999) doi:10.1073/pnas.96.25.14186
